Ap2s1: innate immunity interactions
Curated in InnateDB. Organism: Mus musculus.

- Eed physically associates with Ap2s1 (physical association). coimmunoprecipitation, stem cell, embryo, PMID 24457600